Organism: Klebsiella pneumoniae subsp. pneumoniae MGH 78578
Source: RegPrecise 3
Regulator type: Transcription factor
Size: 3 genes in 2 operons
Method: comparative genomics reconstruction; positions are relative to the first gene's start codon

Regulated operons:
- PF01654-PF02322. Site: AACTGTTATGATAAA-(9)-GACTGCCTCTGCCCC at -94 (score 6.5). Genes: PF01654 (KPN_01930): Cytochrome d ubiquinol oxidase subunit I (EC 1.10.3.-); PF02322 (KPN_01931): Cytochrome d ubiquinol oxidase subunit II (EC 1.10.3.-).
- PF10777. Site: AACTGTTATGCTTTT-(9)-ATCTGTTACTTTCTC at -134 (score 8.2). Genes: PF10777 (KPN_00439): Extracytoplasmic function sigma factor YlaC.

Regulon: YdcR regulon
Regulator family: GntR/MocR
Regulator locus tag: KPN_01929
Regulog: YdcR - Enterobacteriales
